# spleen associated tyrosine kinase
Class: enzyme
Family: Syk family
Genes: human SYK; mouse Syk; rat Syk

Ligands:
1. Approved drug: lazertinib (inhibitor, inhibition; pIC50 6.0-6.7; human)
2. BAY 61-3606 (inhibitor, inhibition; pIC50 7.6; human; PMID 22815993)
3. ER-27319 (inhibitor, inhibition; pIC50 5.0; human; PMID 22257213)
4. GSK143 (inhibitor, inhibition; pIC50 8.1; human; PMID 21903390)
5. GSK2646264 (inhibitor, inhibition; pIC50 7.1; human; PMID 30249354)
6. P505-15 (inhibitor, inhibition, selective; pIC50 9.0; human; PMID 22040680)
7. Syk inhibitor (inhibitor, inhibition; pIC50 7.8; human; PMID 12941345)
8. Syk inhibitor II (inhibitor, inhibition; pIC50 7.4; human; PMID 15990316)
9. Syk inhibitor III (inhibitor, inhibition; pIC50 5.6; human; PMID 17601492)
10. TAS05567 (inhibitor, inhibition, selective; pIC50 9.4; human; PMID 29728446)
11. apitolisib (inhibitor, inhibition; pIC50 6.9; human; PMID 21981714)
12. cerdulatinib (inhibitor, inhibition, non-selective; pIC50 7.5; human; PMID 25253883)
13. compound 23 [PMID: 17600705] (inhibitor, inhibition; pIC50 8.4; human; PMID 17600705)
14. compound 7 [PMID: 22464456] (inhibitor, inhibition; pIC50 6.4; human; PMID 22464456)
15. entospletinib (inhibitor, inhibition; pIC50 8.1; human; PMID 24779514)
16. gusacitinib (inhibitor, inhibition; pIC50 8.0; human)
17. lanraplenib (inhibitor, inhibition; pIC50 7.9; human)
18. mivavotinib (inhibitor, inhibition, selective; pIC50 8.5; human; PMID 27839918)
19. mivavotinib (inhibitor, inhibition, selective; pEC50 8.0; human; PMID 27839918)
20. sovleplenib (inhibitor, inhibition; pIC50 7.0-9.0; human)
21. tamatinib (inhibitor, inhibition; pKd 7.7; human; PMID 22037378)
22. tamatinib (inhibitor, inhibition, selective; pIC50 7.8; human; PMID 23151054)
23. tamatinib (inhibitor, inhibition, selective; pIC50 7.4-7.5; human; PMID 16946104, 19254842)